Increased, glutamate leads to increased, Bax expression
Key event relationship 2869, AOP-Wiki
Upstream event: Increased, glutamate
Downstream event: increased, Bax expression

Part of:
- Co-activation of IP3R and RyR leads to reduced IQ and increased socio-economic burden through non-cholinergic mechanisms (AOP 490)